Pathway figure: Exploring the Wnt signaling pathway in schizophrenia and bipolar disorder
Paper: Exploring the Wnt signaling pathway in schizophrenia and bipolar disorder. Eva Z. Hoseth, et al. Transl Psychiatry. 2018;8:55. PMC5838215, F1
Automatic matches of the figure's words to Homo sapiens gene names (unchecked): PSEN1, PRKACB, NLK, DKK2, CREBBP, DVL2, CTNNB1, GSK3B, AXIN1, CSNK2A2, CSNK2A1, CSNK2B, FZD7, LRP6, LRP5, SMAD4, CTBP1, CTBP2, SIAH1, CACYBP, RBX1, RHOA, DAAM1, ROCK2, RAC2, INVS, RAC1, PLCB1

Caption: Results are given as p-values where significant results (p-values adjusted for multiple testing) are indicated in red/dark blue (for increased/decreased mRNA expression) and nominally significant results (0.001 < p < 0.05) are shown as pink/light blue (for increased/decreased mRNA expression). The figure summarizes relevant genes for the three Wnt pathways (i.e., canonical pathway, non-canonical planar cell polarity pathway, and the non-canonical Wnt/Ca2+pathway). The figure is based on the Wnt signaling pathway in the KEGG database
